References for The Treponema Porin Major Surface Protein (TP-MSP) Family (TC 1.B.38)

Anand A., LeDoyt M., Karanian C., Luthra A., Koszelak-Rosenblum M., Malkowski MG., Puthenveetil R., Vinogradova O. and Radolf JD. (2015). Bipartite Topology of Treponema pallidum Repeat Proteins C/D and I: OUTER MEMBRANE INSERTION, TRIMERIZATION, AND PORIN FUNCTION REQUIRE A C-TERMINAL beta-BARREL DOMAIN. J Biol Chem. 290(19):12313-31.
Anand, A., A. Luthra, M.E. Edmond, M. Ledoyt, M.J. Caimano, and J.D. Radolf. (2013). The major outer sheath protein (Msp) of Treponema denticola has a bipartite domain architecture and exists as periplasmic and outer membrane-spanning conformers. J. Bacteriol. 195: 2060-2071.
Cameron, E.A., M.A. Maynard, C.J. Smith, T.J. Smith, N.M. Koropatkin, and E.C. Martens. (2012). Multidomain Carbohydrate-binding Proteins Involved in Bacteroides thetaiotaomicron Starch Metabolism. J. Biol. Chem. 287: 34614-34625.
Cho, K.H. and A.A. Salyers. (2001). Biochemical analysis of interactions between outer membrane proteins that contribute to starch utilization by Bacteroides thetaiotaomicron. J. Bacteriol. 183: 7224-7230.
Egli, C., W.K. Leung, K.H. Muller, R.E. Hancock, and B.C. McBride. (1993). Pore-forming properties of the major 53-kilodalton surface antigen from the outer sheath of Treponema denticola. Infect. Immun. 61: 1694-1699.
Fenno, J.C., P.M. Hannam, W.K. Leung, M. Tamura, V.J. Uitto, and B.C. McBride. (1998). Cytopathic effects of the major surface protein and the chymotrypsinlike protease of Treponema denticola. Infect. Immun. 66: 1869-1877.
Foley, M.H., E.C. Martens, and N.M. Koropatkin. (2018). SusE facilitates starch uptake independent of starch binding in B. thetaiotaomicron. Mol. Microbiol. 108: 551-566.
Giacani, L., S.L. Brandt, M. Puray-Chavez, T.B. Reid, C. Godornes, B.J. Molini, M. Benzler, J.S. Hartig, S.A. Lukehart, and A. Centurion-Lara. (2012). Comparative investigation of the genomic regions involved in antigenic variation of the TprK antigen among treponemal species, subspecies, and strains. J. Bacteriol. 194: 4208-4225.
Godovikova, V., M.P. Goetting-Minesky, and J.C. Fenno. (2011). Composition and localization of Treponema denticola outer membrane complexes. Infect. Immun. 79: 4868-4875.
Godovikova, V., M.P. Goetting-Minesky, J.C. Timm, and J.C. Fenno. (2019). Immunotopological Analysis of the Major Surface Protein (Msp). J. Bacteriol. 201:.
Goetting-Minesky, M.P., V. Godovikova, W. Zheng, and J.C. Fenno. (2022). Characterization of Treponema denticola Major Surface Protein (Msp) by Deletion Analysis and Advanced Molecular Modeling. J. Bacteriol. 204: e0022822.
Joglekar, P., E.D. Sonnenburg, S.K. Higginbottom, K.A. Earle, C. Morland, S. Shapiro-Ward, D.N. Bolam, and J.L. Sonnenburg. (2018). Genetic Variation of the SusC/SusD Homologs from a Polysaccharide Utilization Locus Underlies Divergent Fructan Specificities and Functional Adaptation in Strains. mSphere 3:.
Kumar, S., M.J. Caimano, A. Anand, A. Dey, K.L. Hawley, M.E. LeDoyt, C.J. La Vake, A.R. Cruz, L.G. Ramirez, L. Paštěková, I. Bezsonova, D. Šmajs, J.C. Salazar, and J.D. Radolf. (2018). Sequence Variation of Rare Outer Membrane Protein β-Barrel Domains in Clinical Strains Provides Insights into the Evolution of subsp. , the Syphilis Spirochete. MBio 9:.
Mathers, D.A., W.K. Leung, J.C. Fenno, Y. Hong, and B.C. McBride. (1996). The major surface protein complex of Treponema denticola depolarizes and induces ion channels in HeLa cell membranes. Infect. Immun. 64: 2904-2910.
Puthenveetil, R., S. Kumar, M.J. Caimano, A. Dey, A. Anand, O. Vinogradova, and J.D. Radolf. (2017). The major outer sheath protein forms distinct conformers and multimeric complexes in the outer membrane and periplasm of Treponema denticola. Sci Rep 7: 13260.
Reid, T.B., B.J. Molini, M.C. Fernandez, and S.A. Lukehart. (2014). Antigenic variation of TprK facilitates development of secondary syphilis. Infect. Immun. 82: 4959-4967.
Shipman, J.A., J.E. Berleman, and A.A. Salyers. (2000). Characterization of four outer membrane proteins involved in binding starch to the cell surface of Bacteroides thetaiotaomicron. J. Bacteriol. 182: 5365-5372.